class o2 tetrapod specific odorant
Organism: Homo sapiens
Source: GPCRdb, functional category of intercellular communication
Parent category: receptor

Members (350):
1. OR10A2, OR10A3, OR10A4, OR10A5, OR10A6, OR10A7, OR10AC1, OR10AD1, OR10AG1, OR10C1, OR10D3, OR10G2, OR10G3, OR10G4, OR10G6, OR10G7, OR10G8, OR10G9, OR10H1, OR10H2, OR10H3, OR10H4, OR10H5, OR10J1, OR10J3, OR10J4, OR10J5, OR10K1, OR10K2, OR10P1, OR10Q1, OR10R2, OR10S1, OR10T2, OR10V1, OR10W1, OR10X1, OR10Z1, OR11A1, OR11G2, OR11H1, OR11H12, OR11H2, OR11H4, OR11H6, OR11H7, OR11L1, OR12D1, OR12D2, OR12D3
2. OR13A1, OR13C2, OR13C3, OR13C4, OR13C5, OR13C7, OR13C8, OR13C9, OR13D1, OR13F1, OR13G1, OR13H1, OR13J1, OR14A16, OR14A2, OR14C36, OR14I1, OR14J1, OR14K1, OR14L1, OR1A1, OR1A2, OR1B1, OR1C1, OR1D2, OR1D4, OR1D5, OR1E1, OR1E2, OR1E3, OR1F1, OR1G1, OR1I1, OR1J1, OR1J2, OR1J4, OR1K1, OR1L1, OR1L3, OR1L4, OR1L6, OR1L8, OR1M1, OR1N1, OR1N2, OR1P1, OR1Q1, OR1S1, OR1S2, OR2A1
3. OR2A12, OR2A14, OR2A2, OR2A25, OR2A4, OR2A5, OR2A7, OR2AE1, OR2AG1, OR2AG2, OR2AJ1, OR2AK2, OR2AP1, OR2AT4, OR2B11, OR2B2, OR2B3, OR2B6, OR2C1, OR2C3, OR2D2, OR2D3, OR2F1, OR2F2, OR2G2, OR2G3, OR2G6, OR2H1, OR2H2, OR2J1, OR2J2, OR2J3, OR2K2, OR2L13, OR2L2, OR2L3, OR2L5, OR2L8, OR2M2, OR2M3, OR2M4, OR2M5, OR2M7, OR2S2, OR2T1, OR2T10, OR2T11, OR2T12, OR2T2, OR2T27
4. OR2T29, OR2T3, OR2T33, OR2T34, OR2T35, OR2T4, OR2T5, OR2T6, OR2T7, OR2T8, OR2V1, OR2V2, OR2W1, OR2W3, OR2Y1, OR2Z1, OR3A1, OR3A2, OR3A3, OR4A15, OR4A16, OR4A47, OR4A5, OR4A8, OR4B1, OR4C11, OR4C12, OR4C13, OR4C15, OR4C16, OR4C3, OR4C45, OR4C46, OR4C5, OR4C6, OR4D1, OR4D10, OR4D11, OR4D2, OR4D5, OR4D6, OR4D9, OR4E1, OR4E2, OR4F15, OR4F17, OR4F21, OR4F3, OR4F4, OR4F5
5. OR4F6, OR4K1, OR4K13, OR4K14, OR4K15, OR4K17, OR4K2, OR4K3, OR4K5, OR4L1, OR4M1, OR4M2, OR4M2B, OR4N2, OR4N4, OR4N4C, OR4N5, OR4P4, OR4Q2, OR4Q3, OR4S1, OR4S2, OR4X1, OR4X2, OR5A1, OR5A2, OR5AC1, OR5AC2, OR5AK2, OR5AL1, OR5AN1, OR5AP2, OR5AR1, OR5AS1, OR5AU1, OR5B12, OR5B17, OR5B2, OR5B21, OR5B3, OR5C1, OR5D13, OR5D14, OR5D16, OR5D18, OR5F1, OR5G3, OR5H1, OR5H14, OR5H15
6. OR5H2, OR5H6, OR5H8, OR5I1, OR5J2, OR5K1, OR5K2, OR5K3, OR5K4, OR5L1, OR5L2, OR5M1, OR5M10, OR5M11, OR5M3, OR5M8, OR5M9, OR5P2, OR5P3, OR5T1, OR5T2, OR5T3, OR5V1, OR5W2, OR6A2, OR6B1, OR6B2, OR6B3, OR6C1, OR6C2, OR6C3, OR6C4, OR6C6, OR6C65, OR6C68, OR6C70, OR6C74, OR6C75, OR6C76, OR6F1, OR6J1, OR6K2, OR6K3, OR6K6, OR6M1, OR6N1, OR6N2, OR6P1, OR6Q1, OR6S1
7. OR6T1, OR6V1, OR6X1, OR6Y1, OR7A10, OR7A17, OR7A5, OR7C1, OR7C2, OR7D2, OR7D4, OR7E24, OR7G1, OR7G2, OR7G3, OR8A1, OR8B12, OR8B2, OR8B3, OR8B4, OR8B8, OR8D1, OR8D2, OR8D4, OR8G1, OR8G5, OR8H1, OR8H2, OR8H3, OR8I2, OR8J1, OR8J2, OR8J3, OR8K1, OR8K3, OR8K5, OR8S1, OR8U1, OR8U3, OR8U8, OR8U9, OR9A2, OR9A4, OR9G1, OR9G4, OR9G9, OR9I1, OR9K2, OR9Q1, OR9Q2